Gene list: STACHYOSE_BIOSYNTHESIS
Species: Arabidopsis thaliana
Database: PlantGSEA
Description: stachyose biosynthesis
Collection: other

Genes (13):
- AGAL1 (alpha-galactosidase 1)
- DIN10 (Raffinose synthase family protein)
- GolS1 (galactinol synthase 1)
- GolS10 (Nucleotide-diphospho-sugar transferases superfamily protein)
- GolS2 (galactinol synthase 2)
- GolS3 (galactinol synthase 3)
- GolS4 (galactinol synthase 4)
- GolS5 (galactinol synthase 5)
- GolS6 (galactinol synthase 6)
- GolS7 (galactinol synthase 7)
- SIP1 (seed imbibition 1)
- SIP2 (seed imbibition 2)
- STS (stachyose synthase)
